gibberellin inactivation II (methylation)

Source: MetaCyc pathway diagram

Processes:
1. gibberellin A34 + SAM => methyl gibberellin A34 + SAH
   catalysed by: AT5G56300
2. SAM + gibberellin A4 => GA4 + SAH
   catalysed by: AT4G26420; AT5G56300 (needs or is activated by Cu2+, Zn2+) (inhibited by Fe3+)
3. SAM + gibberellin A20 => SAH + methyl gibberellin A20
   catalysed by: AT4G26420
4. SAM + gibberellin A9 => SAH + methyl gibberellin A9
   catalysed by: AT4G26420 (needs or is activated by ammonium, K+) (inhibited by Zn2+, Fe2+, Fe3+, Cu2+); AT5G56300

Identifier: PWY-6477
